# The Insect/Fungal Defensin (Insect/Fungal Defensin) Family (TC 1.C.47)

Transporter Classification Database family. Class 1: Channels/Pores; subclass 1.C: Pore-Forming Toxins (Proteins and Peptides). Superfamily: Defensin Defensin Superfamily.

Many insect (arthropod) defensins have been sequenced and shown to form ion channels in artificial membranes. Their precursor proteins are secreted and digested to the active peptides that can be bacterocidal and toxic to specific eukaryotic cells (Kourie and Shorthouse, 2000).

The defensins with a conserved cysteine-stabilized alpha-helix and beta-sheet (CSαβ) structural motif are a group of unique antimicrobial polypeptides widely distributed in plants and animals. Recently, one defensin-like peptide (DLP) with high degrees of sequence and structural similarity to defensins from ancient arthropods and molluscs has been identified in a saprophytic fungus (Mygind et al., 2005). This poses an important question regarding the evolutionary relationships of this class of effectors of innate immunity in three eukaryotic kingdoms.

Zhu (2008) reported the computational identification of six families of fungal DLPs in which three known defensin types (antibacterial ancient invertebrate-type defensins (AITDs), antibacterial classical insect-type defensins (CITDs), and antifungal plant/insect-type defensins (PITDs)) were clearly assigned. Sharing of these defensin types between animals and fungi supported their closer evolutionary relationship, consistent with the Opisthokonta Hypothesis. Conservation of the PITDs across three eukaryotic kingdoms suggests an earlier origin (Zhu, 2008).

The generalized transport reaction catalyzed by defensins is:

ions and small molecules (in) ions and small molecules (out)